MNXR150290: R08488

Reaction: Strictosamide = Pumiloside
Not balanced or not checked.
Compounds:
- Strictosamide (MNXM12961; chebi:80684), C26H30N2O8, charge 0, SMILES C=C[C@H]1[C@H](O[C@@H]2O[C@H](CO)[C@@H](O)[C@H](O)[C@H]2O)OC=C2C(=O)N3CCC4=C(NC5=CC=CC=C54)[C@@H]3C[C@H]21
- Pumiloside (MNXM7720; chebi:80683), C26H28N2O9, charge 0, SMILES C=C[C@H]1[C@H](O[C@@H]2O[C@H](CO)[C@@H](O)[C@H](O)[C@H]2O)OC=C2C(=O)N3CC4=C(NC5=C(C=CC=C5)C4=O)[C@@H]3C[C@H]21

The same reaction in each source database:
- KEGG R08488: Strictosamide <=> Pumiloside
- ModelSEED rxn12132 (R08488): Strictosamide = Pumiloside
